Reaction: di-trans,octa-cis-undecaprenyl diphosphate (MNXM1364683) + H2O (WATER) = di-trans,octa-cis-undecaprenyl phosphate (MNXM1372532) + H(+) (MNXM1) + phosphate (MNXM9)
Mass and charge balanced.
Compounds:
- di-trans,octa-cis-undecaprenyl diphosphate (MNXM1364683; chebi:58405), C55H89O7P2, charge -3, SMILES CC(C)=CCC/C(C)=C/CC/C(C)=C/CC/C(C)=C\CC/C(C)=C\CC/C(C)=C\CC/C(C)=C\CC/C(C)=C\CC/C(C)=C\CC/C(C)=C\CC/C(C)=C\COP(=O)([O-])OP(=O)([O-])[O-]
- H2O (WATER; mnx:WATER), H2O, charge 0, SMILES [H]O[H]
- di-trans,octa-cis-undecaprenyl phosphate (MNXM1372532; chebi:60392), C55H89O4P, charge -2, SMILES CC(C)=CCC/C(C)=C/CC/C(C)=C/CC/C(C)=C\CC/C(C)=C\CC/C(C)=C\CC/C(C)=C\CC/C(C)=C\CC/C(C)=C\CC/C(C)=C\CC/C(C)=C\COP(=O)([O-])[O-]
- H(+) (MNXM1; mnx:PROTON), H, charge 1, SMILES [H+]
- phosphate (MNXM9; chebi:43474), HO4P, charge -2, SMILES [H]OP(=O)([O-])[O-]

The same reaction in each source database:
- MetaCyc: di-trans,octa-cis-undecaprenyl diphosphate + H2O => H+ + di-trans,octa-cis-undecaprenyl phosphate + phosphate
- Rhea: di-trans,octa-cis-undecaprenyl diphosphate + H2O = di-trans,octa-cis-undecaprenyl phosphate + phosphate + H(+)
- ModelSEED: H2O + Bactoprenyl diphosphate = Phosphate + 2 H+ + di-trans,poly-cis-Undecaprenyl phosphate

Names: C55-isoprenyl pyrophosphatase; C55-isoprenyl diphosphatase; UNDECAPRENYL-DIPHOSPHATASE-RXN.e; isoprenyl pyrophosphatase; undecaprenyl-diphosphatase; undecaprenyl-diphosphate phosphohydrolase; UNDECAPRENYL-DIPHOSPHATASE-RXN.p; undecaprenyl-diphosphate phosphatase
EC numbers: 3.6.1.27 (undecaprenyl-diphosphate phosphatase)
Source identifiers: MetaCyc UNDECAPRENYL-DIPHOSPHATASE-RXN, Rhea 28094, ModelSEED rxn27419, ModelSEED rxn27420
MetaNetX MNXR195872
